Protein: Ldb3 (LIM domain binding 3)
Species: Mus musculus
Database: PhosphoSitePlus regulatory sites
Protein type: Cytoskeletal
UniProt: Q9JKS4

Modified sites with a known effect (2):
- S265 phosphorylation: DEWARRSsNLQSRSF | domain DUF4749 | function: phosphorylation | process: cytoskeletal reorganization; signaling pathway regulation | note: facilitated PKA-mediated phosphorylation,  sarcomere signaling center | PMID 23996002
- S296 phosphorylation: EEALRRSsTPIEHAP | function: phosphorylation | process: cytoskeletal reorganization; signaling pathway regulation | note: facilitated PKA-mediated phosphorylation,  sarcomere signaling center | PMID 23996002
